(R)-pantothenate biosynthesis in Staphylococcus epidermidis (strain ATCC 35984 / DSM 28319 / BCRC 17069 / CCUG 31568 / BM 3577 / RP62A)

Class: Cofactor biosynthesis

Sub-pathway: (R)-pantoate from 3-methyl-2-oxobutanoate
Step 1 of 2: 3-methyl-2-oxobutanoate hydroxymethyltransferase, gene panB (SERP2152), UniProt Q5HL35, EC 2.1.2.11
  (6R)-5,10-methylene-5,6,7,8-tetrahydrofolate + 3-methyl-2-oxobutanoate + H2O = 2-dehydropantoate + (6S)-5,6,7,8-tetrahydrofolate [RHEA:11824]
  Cofactors: Mg(2+)
  Location: Cytoplasm
  Evidence for the pathway: by sequence model

Sub-pathway: beta-alanine from L-aspartate
Step 1 of 1: Aspartate 1-decarboxylase, gene panD (SERP2150), UniProt Q5HL37, EC 4.1.1.11
  L-aspartate + H(+) = beta-alanine + CO2 [RHEA:19497]
  Cofactors: pyruvate
  Location: Cytoplasm
  Evidence for the pathway: by sequence model

Sub-pathway: (R)-pantothenate from (R)-pantoate and beta-alanine
Step 1 of 1: Pantothenate synthetase, gene panC (SERP2151), UniProt Q5HL36, EC 6.3.2.1
  (R)-pantoate + beta-alanine + ATP = (R)-pantothenate + AMP + diphosphate + H(+) [RHEA:10912]
  Location: Cytoplasm
  Function: Catalyzes the condensation of pantoate with beta-alanine in an ATP-dependent reaction via a pantoyl-adenylate intermediate.
  Evidence for the pathway: by sequence model
